Organism: Homo sapiens

Regulation collected from pathway and interaction resources:
- FOXA2 (Hepatocyte nuclear factor 3-beta) acts on [this gene product] [SPIKE; PMID 15465926]
- Signalling regulators without a cited paper, each activates [this gene product]: GATA4 [Wang]
- CEBPA (CCAAT/enhancer-binding protein alpha) induces transcription of [this gene product] [ExTRI, GEREDB, NTNU.Curated, PAZAR, DoRothEA confidence D; PMID 15150264]
- HNF4A (Hepatocyte nuclear factor 4-alpha) induces transcription of [this gene product] [ExTRI, IntAct, PAZAR, DoRothEA confidence A; PMID 23714182]
- MYC (Myc proto-oncogene protein) induces transcription of [this gene product] [DoRothEA-A, HTRI, HTRIdb, RegNetwork, TRED, DoRothEA confidence A; PMID 12695333]
- PARP1 (Poly [ADP-ribose] polymerase 1) regulates transcription of [this gene product] [ORegAnno; PMID 25992604]
- SP1 (Transcription factor Sp1) induces transcription of [this gene product] [ExTRI, ORegAnno, DoRothEA confidence D; PMID 24315822]
- SP3 (Transcription factor Sp3) induces transcription of [this gene product] [ExTRI, ORegAnno, DoRothEA confidence D; PMID 24315822]
- Small molecules without a cited paper, each acts on [this gene product]: 148124 [CancerDrugsDB]

Intercellular roles and location: intracellular, transmembrane

Target: EPHX1
Identifier: P07099
Protein name: Epoxide hydrolase 1